Reaction: sucrose + H(+) + ADP = ADP-alpha-D-glucose + beta-D-fructose
Mass and charge balanced.

The same reaction in each source database:
- ModelSEED: ADPglucose + beta-D-Fructose = ADP + Sucrose

Names: sucrose-UDP glucosyltransferase; NDP-glucose:D-fructose 2-alpha-D-glucosyltransferase; RXN-6222.c.metaexp.ADP_ADP-D-GLUCOSE_BETA-D-FRUCTOSE; UDPglucose-fructose glucosyltransferase; sucrose synthase; sucrose synthetase; sucrose-uridine diphosphate glucosyltransferase; uridine diphosphoglucose-fructose glucosyltransferase; RXN-6222.d.araexp.ADP_ADP-D-GLUCOSE_BETA-D-FRUCTOSE
EC numbers: 2.4.1.13 (sucrose synthase)
Source identifiers: ModelSEED rxn37263, ModelSEED rxn37781
MetaNetX MNXR182250
